Organism: Escherichia coli K-12 MG1655
EC: 2.3.1.51, 2.3.1.n4
Location: Cell inner membrane; Peripheral membrane protein
General function: Involved in transferase activity, transferring acyl groups
Specific function: Converts lysophosphatidic acid (LPA) into phosphatidic acid by incorporating an acyl moiety at the 2 position. This enzyme can utilize either acyl-CoA or acyl-ACP as the fatty acyl donor

## Pathways
phospholipid biosynthesis CL(15:0cyclo/15:0cyclo/15:0cyclo/18:1(9Z)) (PW001064); phospholipid biosynthesis CL(15:0cyclo/15:0cyclo/15:0cyclo/19:0cycv8c) (PW001065); phospholipid biosynthesis CL(15:0cyclo/15:0cyclo/18:1(9Z)/15:0cyclo) (PW001082); phospholipid biosynthesis (CDP-DG(16:0/15:0)) (PW001745); phospholipid biosynthesis (CDP-DG(16:1(9Z)/15:0)) (PW001757); phospholipid biosynthesis (CDP-DG(18:0/10:0)) (PW001761); phospholipid biosynthesis (CDP-DG(18:0/12:0)) (PW001762); phospholipid biosynthesis (CDP-DG(18:0/15:0) (PW001766); phospholipid biosynthesis (CDP-DG(18:0/19:1(9Z))) (PW001776); phospholipid biosynthesis (CDP-DG(18:1(9Z)/15:0)) (PW001782); phospholipid biosynthesis (CDP-DG(18:1(9Z)/19:1(9Z))) (PW001785); phospholipid biosynthesis (CDP-DG(19:1(9Z)/14:0)) (PW001788); phospholipid biosynthesis (CDP-DG(19:1(9Z)/16:0)) (PW001790); phospholipid biosynthesis (CDP-DG(19:1(9Z)/18:0)) (PW001791); phospholipid biosynthesis (CDP-DG(19:1(9Z)/19:1(9Z))) (PW001792); phospholipid biosynthesis (CL(10:0(3-OH)/10:0/10:0(3-OH)/10:0)) (PW001899); phospholipid biosynthesis (CL(10:0(3-OH)/12:0(3-OH)/10:0(3-OH)/12:0(3-OH))) (PW001900); phospholipid biosynthesis (CL(10:0(3-OH)/12:0/10:0(3-OH)/12:0)) (PW001901); phospholipid biosynthesis (CL(10:0(3-OH)/15:0cyclo/10:0(3-OH)/15:0cyclo)) (PW001902); phospholipid biosynthesis (CL(10:0(3-OH)/16:0/10:0(3-OH)/16:0)) (PW001904); phospholipid biosynthesis (CL(10:0(3-OH)/16:1(9Z)/10:0(3-OH)/16:1(9Z))) (PW001903); phospholipid biosynthesis (CL(10:0(3-OH)/17:0cycw7c/10:0(3-OH)/17:0cycw7c)) (PW001906); phospholipid biosynthesis (CL(10:0(3-OH)/17:0cycw7c/14:0/14:0)) (PW001907); phospholipid biosynthesis (CL(10:0(3-OH)/19:0cycv8c/10:0(3-OH)/19:0cycv8c)) (PW001908); phospholipid biosynthesis (CL(10:0(3-OH)/19:iso/10:0(3-OH)/19:iso)) (PW001909); phospholipid biosynthesis (CL(10:0/10:0(3-OH)/10:0/10:0(3-OH))) (PW001910); phospholipid biosynthesis (CL(10:0/12:0(3-OH)/10:0/12:0(3-OH))) (PW001911); phospholipid biosynthesis (CL(10:0/17:0cycw7c/14:0/14:0)) (PW001912); phospholipid biosynthesis (CL(12:0(3-OH)/10:0(3-OH)/12:0(3-OH)/10:0(3-OH))) (PW001913); phospholipid biosynthesis (CL(12:0(3-OH)/10:0/12:0(3-OH)/10:0)) (PW001914); phospholipid biosynthesis (CL(12:0(3-OH)/12:0(3-OH)/12:0/12:0)) (PW001915); phospholipid biosynthesis (CL(12:0(3-OH)/12:0/12:0/12:0)) (PW001917); phospholipid biosynthesis (CL(12:0(3-OH)/14:0(3-OH)/12:0(3-OH)/14:0(3-OH))) (PW001918); phospholipid biosynthesis (CL(12:0(3-OH)/14:0/12:0(3-OH)/14:0)) (PW001919); phospholipid biosynthesis (CL(12:0(3-OH)/15:0/12:0(3-OH)/15:0)) (PW001920); phospholipid biosynthesis (CL(12:0(3-OH)/15:0cyclo/12:0(3-OH)/15:0cyclo)) (PW001921); phospholipid biosynthesis (CL(12:0(3-OH)/17:0cycw7c/12:0(3-OH)/17:0cycw7c)) (PW001922); phospholipid biosynthesis (CL(12:0(3-OH)/17:0cycw7c/12:0/12:0)) (PW001923); phospholipid biosynthesis (CL(12:0(3-OH)/18:1(9Z)/12:0(3-OH)/18:1(9Z))) (PW001924); phospholipid biosynthesis (CL(12:0(3-OH)/19:0cycv8c/12:0(3-OH)/19:0cycv8c)) (PW001925); phospholipid biosynthesis (CL(12:0(3-OH)/19:iso/12:0(3-OH)/19:iso)) (PW001926); phospholipid biosynthesis (CL(12:0/10:0(3-OH)/12:0/10:0(3-OH))) (PW001928); phospholipid biosynthesis (CL(12:0/12:0(3-OH)/12:0/12:0)) (PW001929); phospholipid biosynthesis (CL(12:0/12:0/12:0/12:0)) (PW001930); phospholipid biosynthesis (CL(12:0/14:0(3-OH)/12:0/14:0(3-OH))) (PW001931); phospholipid biosynthesis (CL(12:0/17:0cycw7c/12:0/12:0)) (PW001932); phospholipid biosynthesis (CL(12:0/19:iso/12:0/19:iso)) (PW001933); phospholipid biosynthesis (CL(14:0(3-OH)/12:0(3-OH)/14:0(3-OH)/12:0(3-OH))) (PW001934); phospholipid biosynthesis (CL(14:0(3-OH)/12:0/14:0(3-OH)/12:0)) (PW001935); phospholipid biosynthesis (CL(14:0(3-OH)/14:0(3-OH)/14:0/14:0)) (PW001936); phospholipid biosynthesis (CL(14:0(3-OH)/14:0/14:0/14:0)) (PW001937); phospholipid biosynthesis (CL(14:0(3-OH)/16:0/16:0/16:0)) (PW001938); phospholipid biosynthesis (CL(14:0(3-OH)/16:1(9Z)/14:0(3-OH)/16:1(9Z))) (PW001939); phospholipid biosynthesis (CL(14:0(3-OH)/16:1(9Z)/14:0/14:0)) (PW001940); phospholipid biosynthesis (CL(14:0(3-OH)/17:0cycw7c/14:0(3-OH)/17:0cycw7c)) (PW001941); phospholipid biosynthesis (CL(14:0(3-OH)/17:0cycw7c/14:0/14:0)) (PW001942); phospholipid biosynthesis (CL(14:0/12:0(3-OH)/14:0/12:0(3-OH))) (PW001943); phospholipid biosynthesis (CL(14:0/14:0(3-OH)/14:0/14:0)) (PW001944); phospholipid biosynthesis (CL(14:0/15:0cyclo/17:0cycw7c/14:0) (PW001030); phospholipid biosynthesis (CL(15:0/10:0(3-OH)/15:0/10:0(3-OH))) (PW001945); phospholipid biosynthesis (CL(15:0/12:0(3-OH)/15:0/12:0(3-OH))) (PW001946); phospholipid biosynthesis (CL(15:0/14:0(3-OH)/14:0/14:0)) (PW001947); phospholipid biosynthesis (CL(15:0cyclo/10:0(3-OH)/15:0cyclo/10:0(3-OH))) (PW001948); phospholipid biosynthesis (CL(15:0cyclo/15:0cyclo/15:0cyclo/15:0cyclo)) (PW002015); phospholipid biosynthesis (CL(15:0cyclo/15:0cyclo/18:1(9Z)/16:0)) (PW001713); phospholipid biosynthesis (CL(15:0cyclo/15:0cyclo/18:1(9Z)/16:0)) 1442599180 (PW002016); phospholipid biosynthesis (CL(15:0cyclo/15:0cyclo/19:0cycv8c/19:0cycv8c)) (PW001789); phospholipid biosynthesis (CL(15:0cyclo/16:0/19:0cycv8c/15:0cyclo)) (PW001114); phospholipid biosynthesis (CL(16:0/10:0(3-OH)/16:0/10:0(3-OH))) (PW001949); phospholipid biosynthesis (CL(16:0/12:0/12:0/12:0)) 2 (PW001952); phospholipid biosynthesis (CL(16:0/14:0(3-OH)/16:0/14:0(3-OH))) (PW001951); phospholipid biosynthesis (CL(16:0/16:0/16:0/16:0)) (PW002010); phospholipid biosynthesis (CL(16:1(9Z)/10:0/14:0/14:0)) (PW001954); phospholipid biosynthesis (CL(16:1(9Z)/12:0/12:0/12:0)) (PW001955); phospholipid biosynthesis (CL(16:1(9Z)/14:0(3-OH)/14:0/14:0)) (PW001957); phospholipid biosynthesis (CL(16:1(9Z)/14:0(3-OH)/16:1(9Z)/14:0(3-OH))) (PW001958); phospholipid biosynthesis (CL(16:1(9Z)/17:0cycw7c/14:0/17:0cycw7c)) (PW001959); phospholipid biosynthesis (CL(16:1(9Z)/18:1(9Z)/16:1(9Z)/14:0)) (PW001759); phospholipid biosynthesis (CL(16:1(9Z)/19:0/14:0/14:0)) (PW001960); phospholipid biosynthesis (CL(16:1(9Z)/19:0/16:0/16:0)) (PW001961); phospholipid biosynthesis (CL(16:1(9Z)/19:0/16:1(9Z)/19:0)) (PW001962); phospholipid biosynthesis (CL(16:1(9Z)/19:0cycv8c/16:1(9Z)/19:0cycv8c)) (PW002017); phospholipid biosynthesis (CL(17:0/16:1(9Z)/14:0/14:0)) (PW001963); phospholipid biosynthesis (CL(17:0/16:1(9Z)/16:0/16:0)) (PW001964); phospholipid biosynthesis (CL(17:0cycw7c/10:0(3-OH)/10:0/10:0)) (PW001965); phospholipid biosynthesis (CL(17:0cycw7c/10:0(3-OH)/14:0/14:0)) (PW001966); phospholipid biosynthesis (CL(17:0cycw7c/10:0(3-OH)/17:0cycw7c/10:0(3-OH))) (PW001967); phospholipid biosynthesis (CL(17:0cycw7c/10:0/14:0/14:0)) (PW001968); phospholipid biosynthesis (CL(17:0cycw7c/12:0(3-OH)/12:0/12:0)) (PW001969); phospholipid biosynthesis (CL(17:0cycw7c/12:0(3-OH)/17:0cycw7c/12:0(3-OH))) (PW001970); phospholipid biosynthesis (CL(17:0cycw7c/12:0/12:0/12:0)) (PW001972); phospholipid biosynthesis (CL(17:0cycw7c/16:1(9Z)/14:0/17:0cycw7c)) (PW001692); phospholipid biosynthesis (CL(17:0cycw7c/16:1(9Z)/16:1(9Z)/14:0)) (PW001694); phospholipid biosynthesis (CL(17:0cycw7c/16:1(9Z)/17:0cycw7c/14:0)) (PW001695); phospholipid biosynthesis (CL(17:0cycw7c/16:1(9Z)/17:0cycw7c/16:1(9Z))) (PW001696); phospholipid biosynthesis (CL(17:0cycw7c/16:1(9Z)/17:0cycw7c/17:0cycw7c)) (PW001697); phospholipid biosynthesis (CL(17:0cycw7c/16:1(9Z)/17:0cycw7c/18:1(9Z))) (PW001698); phospholipid biosynthesis (CL(17:0cycw7c/16:1(9Z)/17:0cycw7c/19:0cycv8c)) (PW001699); phospholipid biosynthesis (CL(17:0cycw7c/16:1(9Z)/18:1(9Z)/17:0cycw7c)) (PW001700); phospholipid biosynthesis (CL(17:0cycw7c/16:1(9Z)/19:0cycv8c/17:0cycw7c)) (PW001701); phospholipid biosynthesis (CL(17:0cycw7c/17:0cycw7c/14:0/15:0cyclo)) (PW001702); phospholipid biosynthesis (CL(17:0cycw7c/17:0cycw7c/14:0/16:0)) (PW001703); phospholipid biosynthesis (CL(17:0cycw7c/17:0cycw7c/14:0/16:1(9Z))) (PW001704); phospholipid biosynthesis (CL(17:0cycw7c/17:0cycw7c/14:0/17:0cycw7c)) (PW001705); phospholipid biosynthesis (CL(17:0cycw7c/17:0cycw7c/14:0/18:1(9Z))) (PW001706); phospholipid biosynthesis (CL(17:0cycw7c/17:0cycw7c/14:0/19:0cycv8c)) (PW001707); phospholipid biosynthesis (CL(17:0cycw7c/17:0cycw7c/17:0cycw7c/14:0)) (PW001708); phospholipid biosynthesis (CL(17:0cycw7c/17:0cycw7c/17:0cycw7c/17:0cycw7c)) (PW001709); phospholipid biosynthesis (CL(17:0cycw7c/18:1(9Z)/14:0/14:0)) (PW001710); phospholipid biosynthesis (CL(17:0cycw7c/18:1(9Z)/14:0/17:0cycw7c)) (PW001711); phospholipid biosynthesis (CL(17:0cycw7c/18:1(9Z)/14:0/18:1(9Z))) (PW001712); phospholipid biosynthesis (CL(17:0cycw7c/18:1(9Z)/17:0cycw7c/14:0)) (PW001464); phospholipid biosynthesis (CL(17:0cycw7c/18:1(9Z)/17:0cycw7c/17:0cycw7c)) (PW001465); phospholipid biosynthesis (CL(17:0cycw7c/18:1(9Z)/17:0cycw7c/18:1(9Z))) (PW001466); phospholipid biosynthesis (CL(17:0cycw7c/18:1(9Z)/17:0cycw7c/19:0cycv8c)) (PW001467); phospholipid biosynthesis (CL(17:0cycw7c/18:1(9Z)/18:1(9Z)/14:0)) (PW001473); phospholipid biosynthesis (CL(17:0cycw7c/18:1(9Z)/19:0cycv8c/17:0cycw7c)) (PW001474); phospholipid biosynthesis (CL(17:0cycw7c/19:0cycv8c/14:0/14:0)) (PW001475); phospholipid biosynthesis (CL(17:0cycw7c/19:0cycv8c/14:0/17:0cycw7c)) (PW001476); phospholipid biosynthesis (CL(17:0cycw7c/19:0cycv8c/14:0/19:0cycv8c)) (PW001482); phospholipid biosynthesis (CL(17:0cycw7c/19:0cycv8c/17:0cycw7c/14:0)) (PW001483); phospholipid biosynthesis (CL(17:0cycw7c/19:0cycv8c/17:0cycw7c/19:0cycv8c)) (PW001484); phospholipid biosynthesis (CL(17:0cycw7c/19:0cycv8c/19:0cycv8c/14:0)) (PW001485); phospholipid biosynthesis (CL(17:0cycw7c/19:iso/17:0cycw7c/19:iso)) (PW001973); phospholipid biosynthesis (CL(18:0/10:0/10:0/10:0)) (PW001974); phospholipid biosynthesis (CL(18:0/12:0/12:0/12:0)) (PW001975); phospholipid biosynthesis (CL(18:1(11Z)/10:0/10:0/10:0)) (PW001976); phospholipid biosynthesis (CL(18:1(11Z)/12:0/12:0/12:0)) (PW001977); phospholipid biosynthesis (CL(18:1(11Z)/17:0/14:0/14:0)) (PW001978); phospholipid biosynthesis (CL(18:1(11Z)/19:0/14:0/14:0)) (PW001979); phospholipid biosynthesis (CL(18:1(11Z)/19:0/18:1(11Z)/19:0)) (PW001980); phospholipid biosynthesis (CL(18:1(11Z)/19:0/19:0/19:0)) (PW001981); phospholipid biosynthesis (CL(18:1(9Z)/12:0(3-OH)/18:1(9Z)/12:0(3-OH))) (PW001982); phospholipid biosynthesis (CL(18:1(9Z)/14:0/14:0/14:0)) (PW001493); phospholipid biosynthesis (CL(18:1(9Z)/14:0/14:0/17:0cycw7c)) (PW001492); phospholipid biosynthesis (CL(18:1(9Z)/14:0/14:0/18:1(9Z))) (PW001494); phospholipid biosynthesis (CL(18:1(9Z)/14:0/14:0/19:0cycv8c)) (PW001495); phospholipid biosynthesis (CL(18:1(9Z)/14:0/17:0cycw7c/14:0)) (PW001498); phospholipid biosynthesis (CL(18:1(9Z)/14:0/17:0cycw7c/17:0cycw7c)) (PW001499); phospholipid biosynthesis (CL(18:1(9Z)/14:0/18:1(9Z)/14:0)) (PW001500); phospholipid biosynthesis (CL(18:1(9Z)/14:0/19:0cycv8c/14:0)) (PW001502); phospholipid biosynthesis (CL(18:1(9Z)/14:0/19:0cycv8c/19:0cycv8c) 2) (PW001781); phospholipid biosynthesis (CL(18:1(9Z)/14:0/19:0cycv8c/19:0cycv8c)) (PW001506); phospholipid biosynthesis (CL(18:1(9Z)/15:0cyclo/14:0/15:0cyclo) 5) (PW001717); phospholipid biosynthesis (CL(18:1(9Z)/15:0cyclo/14:0/15:0cyclo)) (PW001507); phospholipid biosynthesis (CL(18:1(9Z)/15:0cyclo/14:0/18:1(9Z))) (PW001514); phospholipid biosynthesis (CL(18:1(9Z)/15:0cyclo/15:0cyclo/14:0)) (PW001515); phospholipid biosynthesis (CL(18:1(9Z)/15:0cyclo/15:0cyclo/17:0cycw7c)) (PW001516); phospholipid biosynthesis (CL(18:1(9Z)/15:0cyclo/15:0cyclo/19:0cycv8c)) (PW001517); phospholipid biosynthesis (CL(18:1(9Z)/15:0cyclo/16:0/18:1(9Z))) (PW001518); phospholipid biosynthesis (CL(18:1(9Z)/15:0cyclo/16:1(9Z)/18:1(9Z))) (PW001519); phospholipid biosynthesis (CL(18:1(9Z)/15:0cyclo/17:0cycw7c/15:0cyclo)) (PW001527); phospholipid biosynthesis (CL(18:1(9Z)/15:0cyclo/17:0cycw7c/17:0cycw7c)) (PW001528); phospholipid biosynthesis (CL(18:1(9Z)/15:0cyclo/17:0cycw7c/18:1(9Z))) (PW001529); phospholipid biosynthesis (CL(18:1(9Z)/15:0cyclo/18:1(9Z)/14:0)) (PW001530); phospholipid biosynthesis (CL(18:1(9Z)/15:0cyclo/18:1(9Z)/15:0cyclo)) (PW001531); phospholipid biosynthesis (CL(18:1(9Z)/15:0cyclo/18:1(9Z)/16:0)) (PW001532); phospholipid biosynthesis (CL(18:1(9Z)/15:0cyclo/18:1(9Z)/16:1(9Z))) (PW001533); phospholipid biosynthesis (CL(18:1(9Z)/15:0cyclo/18:1(9Z)/17:0cycw7c)) (PW001534); phospholipid biosynthesis (CL(18:1(9Z)/15:0cyclo/18:1(9Z)/18:1(9Z))) (PW001540); phospholipid biosynthesis (CL(18:1(9Z)/15:0cyclo/18:1(9Z)/19:0cycv8c)) (PW001541); phospholipid biosynthesis (CL(18:1(9Z)/15:0cyclo/19:0cycv8c/15:0cyclo)) (PW001577); phospholipid biosynthesis (CL(18:1(9Z)/15:0cyclo/19:0cycv8c/18:1(9Z))) (PW001578); phospholipid biosynthesis (CL(18:1(9Z)/15:0cyclo/19:0cycv8c/19:0cycv8c)) (PW001579); phospholipid biosynthesis (CL(18:1(9Z)/16:0/14:0/14:0)) (PW001580); phospholipid biosynthesis (CL(18:1(9Z)/16:0/14:0/16:0)) (PW001581); phospholipid biosynthesis (CL(18:1(9Z)/16:0/14:0/18:1(9Z))) (PW001582); phospholipid biosynthesis (CL(18:1(9Z)/16:0/16:0/14:0)) (PW002011); phospholipid biosynthesis (CL(18:1(9Z)/16:0/16:0/17:0cycw7c)) (PW002012); phospholipid biosynthesis (CL(18:1(9Z)/16:0/16:0/19:0cycv8c) 2) (PW001783); phospholipid biosynthesis (CL(18:1(9Z)/16:0/16:0/19:0cycv8c)) (PW001583); phospholipid biosynthesis (CL(18:1(9Z)/16:0/16:1(9Z)/18:1(9Z))) (PW002013); phospholipid biosynthesis (CL(18:1(9Z)/16:0/17:0cycw7c/16:0)) (PW001584); phospholipid biosynthesis (CL(18:1(9Z)/16:0/17:0cycw7c/17:0cycw7c)) (PW001585); phospholipid biosynthesis (CL(18:1(9Z)/16:0/17:0cycw7c/18:1(9Z))) (PW001586); phospholipid biosynthesis (CL(18:1(9Z)/16:0/18:1(9Z)/14:0)) (PW001587); phospholipid biosynthesis (CL(18:1(9Z)/16:0/18:1(9Z)/16:0)) (PW001588); phospholipid biosynthesis (CL(18:1(9Z)/16:0/18:1(9Z)/16:1(9Z))) (PW001594); phospholipid biosynthesis (CL(18:1(9Z)/16:0/18:1(9Z)/17:0cycw7c)) (PW001595); phospholipid biosynthesis (CL(18:1(9Z)/16:0/18:1(9Z)/18:1(9Z))) (PW001596); phospholipid biosynthesis (CL(18:1(9Z)/16:0/18:1(9Z)/19:0cycv8c)) (PW001597); phospholipid biosynthesis (CL(18:1(9Z)/16:0/19:0cycv8c/16:0)) (PW001598); phospholipid biosynthesis (CL(18:1(9Z)/16:0/19:0cycv8c/18:1(9Z))) (PW001599); phospholipid biosynthesis (CL(18:1(9Z)/16:0/19:0cycv8c/19:0cycv8c)) (PW001600); phospholipid biosynthesis (CL(18:1(9Z)/16:1(9Z)/14:0/14:0)) (PW001601); phospholipid biosynthesis (CL(18:1(9Z)/16:1(9Z)/14:0/16:1(9Z))) (PW001607); phospholipid biosynthesis (CL(18:1(9Z)/16:1(9Z)/14:0/18:1(9Z))) (PW001608); phospholipid biosynthesis (CL(18:1(9Z)/16:1(9Z)/16:1(9Z)/14:0)) (PW001609); phospholipid biosynthesis (CL(18:1(9Z)/16:1(9Z)/16:1(9Z)/17:0cycw7c)) (PW001610); phospholipid biosynthesis (CL(18:1(9Z)/16:1(9Z)/16:1(9Z)/19:0cycv8c)) (PW001612); phospholipid biosynthesis (CL(18:1(9Z)/16:1(9Z)/17:0cycw7c/16:1(9Z))) (PW001613); phospholipid biosynthesis (CL(18:1(9Z)/16:1(9Z)/17:0cycw7c/17:0cycw7c)) (PW001618); phospholipid biosynthesis (CL(18:1(9Z)/16:1(9Z)/17:0cycw7c/18:1(9Z))) (PW001619); phospholipid biosynthesis (CL(18:1(9Z)/16:1(9Z)/18:1(9Z)/14:0)) (PW001620); phospholipid biosynthesis (CL(18:1(9Z)/16:1(9Z)/18:1(9Z)/16:1(9Z))) (PW001621); phospholipid biosynthesis (CL(18:1(9Z)/16:1(9Z)/18:1(9Z)/17:0cycw7c)) (PW002014); phospholipid biosynthesis (CL(18:1(9Z)/16:1(9Z)/18:1(9Z)/18:1(9Z))) (PW001622); phospholipid biosynthesis (CL(18:1(9Z)/16:1(9Z)/18:1(9Z)/19:0cycv8c)) (PW001623); phospholipid biosynthesis (CL(18:1(9Z)/16:1(9Z)/19:0cycv8c/16:1(9Z))) (PW001629); phospholipid biosynthesis (CL(18:1(9Z)/16:1(9Z)/19:0cycv8c/18:1(9Z)) 2) (PW001784); phospholipid biosynthesis (CL(18:1(9Z)/16:1(9Z)/19:0cycv8c/18:1(9Z))) (PW001630); phospholipid biosynthesis (CL(18:1(9Z)/16:1(9Z)/19:0cycv8c/19:0cycv8c)) (PW001632); phospholipid biosynthesis (CL(18:1(9Z)/17:0cycw7c/14:0/14:0)) (PW001633); phospholipid biosynthesis (CL(18:1(9Z)/17:0cycw7c/14:0/17:0cycw7c)) (PW001634); phospholipid biosynthesis (CL(18:1(9Z)/17:0cycw7c/14:0/18:1(9Z))) (PW001635); phospholipid biosynthesis (CL(18:1(9Z)/17:0cycw7c/17:0cycw7c/14:0)) (PW001638); phospholipid biosynthesis (CL(18:1(9Z)/17:0cycw7c/17:0cycw7c/17:0cycw7c)) (PW001640); phospholipid biosynthesis (CL(18:1(9Z)/17:0cycw7c/17:0cycw7c/18:1(9Z))) (PW001644); phospholipid biosynthesis (CL(18:1(9Z)/17:0cycw7c/17:0cycw7c/19:0cycv8c)) (PW001645); phospholipid biosynthesis (CL(18:1(9Z)/17:0cycw7c/18:1(9Z)/14:0)) (PW001646); phospholipid biosynthesis (CL(18:1(9Z)/17:0cycw7c/18:1(9Z)/17:0cycw7c)) (PW001647); phospholipid biosynthesis (CL(18:1(9Z)/17:0cycw7c/19:0cycv8c/17:0cycw7c)) (PW001648); phospholipid biosynthesis (CL(18:1(9Z)/18:1(9Z)/14:0/14:0)) (PW001649); phospholipid biosynthesis (CL(18:1(9Z)/18:1(9Z)/14:0/15:0cyclo)) (PW001664); phospholipid biosynthesis (CL(18:1(9Z)/18:1(9Z)/14:0/16:0)) (PW001665); phospholipid biosynthesis (CL(18:1(9Z)/18:1(9Z)/14:0/16:1(9Z))) (PW001666); phospholipid biosynthesis (CL(18:1(9Z)/18:1(9Z)/14:0/17:0cycw7c)) (PW001667); phospholipid biosynthesis (CL(18:1(9Z)/18:1(9Z)/14:0/18:1(9Z))) (PW001668); phospholipid biosynthesis (CL(18:1(9Z)/18:1(9Z)/14:0/19:0cycv8c)) (PW001669); phospholipid biosynthesis (CL(18:1(9Z)/18:1(9Z)/17:0cycw7c/14:0)) (PW001670); phospholipid biosynthesis (CL(18:1(9Z)/18:1(9Z)/17:0cycw7c/15:0cyclo)) (PW001671); phospholipid biosynthesis (CL(18:1(9Z)/18:1(9Z)/17:0cycw7c/16:0)) (PW001672); phospholipid biosynthesis (CL(18:1(9Z)/18:1(9Z)/17:0cycw7c/16:1(9Z))) (PW001673); phospholipid biosynthesis (CL(18:1(9Z)/18:1(9Z)/17:0cycw7c/17:0cycw7c)) (PW001679); phospholipid biosynthesis (CL(18:1(9Z)/18:1(9Z)/17:0cycw7c/18:1(9Z))) (PW001680); phospholipid biosynthesis (CL(18:1(9Z)/18:1(9Z)/17:0cycw7c/19:0cycv8c)) (PW001685); phospholipid biosynthesis (CL(18:1(9Z)/18:1(9Z)/18:1(9Z)/14:0)) (PW001686); phospholipid biosynthesis (CL(18:1(9Z)/18:1(9Z)/18:1(9Z)/17:0cycw7c)) (PW001687); phospholipid biosynthesis (CL(18:1(9Z)/18:1(9Z)/18:1(9Z)/19:0cycv8c)) (PW001026); phospholipid biosynthesis (CL(18:1(9Z)/18:1(9Z)/18:1(9Z)/19:0cycv8c)) 1440195714 (PW001034); phospholipid biosynthesis (CL(18:1(9Z)/18:1(9Z)/18:1(9Z)/19:0cycv8c)) 2 (PW001186); phospholipid biosynthesis (CL(18:1(9Z)/18:1(9Z)/19:0cycv8c/14:0)) (PW001688); phospholipid biosynthesis (CL(18:1(9Z)/18:1(9Z)/19:0cycv8c/15:0cyclo)) (PW001185); phospholipid biosynthesis (CL(18:1(9Z)/18:1(9Z)/19:0cycv8c/16:0)) (PW001194); phospholipid biosynthesis (CL(18:1(9Z)/18:1(9Z)/19:0cycv8c/16:0)) 1442332377 (PW001956); phospholipid biosynthesis (CL(18:1(9Z)/18:1(9Z)/19:0cycv8c/16:1(9Z)) (PW001212); phospholipid biosynthesis (CL(18:1(9Z)/18:1(9Z)/19:0cycv8c/17:0cycw7c)) (PW001210); phospholipid biosynthesis (CL(18:1(9Z)/19:0cycv8c/14:0/14:0)) (PW001211); phospholipid biosynthesis (CL(18:1(9Z)/19:0cycv8c/14:0/18:1(9Z))) (PW001233); phospholipid biosynthesis (CL(18:1(9Z)/19:0cycv8c/14:0/19:0cycv8c)) (PW001234); phospholipid biosynthesis (CL(18:1(9Z)/19:0cycv8c/17:0cycw7c/17:0cycw7c)) (PW001240); phospholipid biosynthesis (CL(18:1(9Z)/19:0cycv8c/17:0cycw7c/18:1(9Z))) (PW001241); phospholipid biosynthesis (CL(18:1(9Z)/19:0cycv8c/18:1(9Z)/14:0)) (PW001244); phospholipid biosynthesis (CL(18:1(9Z)/19:0cycv8c/18:1(9Z)/17:0cycw7c)) (PW001248); phospholipid biosynthesis (CL(18:1(9Z)/19:0cycv8c/19:0cycv8c/14:0)) (PW001249); phospholipid biosynthesis (CL(18:1/18:1/18:1/18:1)) (PW001027); phospholipid biosynthesis (CL(19:0/16:1(9Z)/14:0/14:0)) (PW001983); phospholipid biosynthesis (CL(19:0/16:1(9Z)/16:0/16:0)) (PW001984); phospholipid biosynthesis (CL(19:0/16:1(9Z)/19:0/16:1(9Z))) (PW001985); phospholipid biosynthesis (CL(19:0/18:1(11Z)/14:0/14:0)) (PW001986); phospholipid biosynthesis (CL(19:0/18:1(11Z)/19:0/18:1(11Z))) (PW001987); phospholipid biosynthesis (CL(19:0/18:1(11Z)/19:0/19:0)) (PW001988); phospholipid biosynthesis (CL(19:0cycv8c/10:0(3-OH)/10:0/10:0)) (PW001989); phospholipid biosynthesis (CL(19:0cycv8c/10:0(3-OH)/19:0cycv8c/10:0(3-OH))) (PW001991); phospholipid biosynthesis (CL(19:0cycv8c/12:0(3-OH)/12:0/12:0)) (PW001992); phospholipid biosynthesis (CL(19:0cycv8c/12:0(3-OH)/19:0cycv8c/12:0(3-OH))) (PW001993); phospholipid biosynthesis (CL(19:0cycv8c/14:0/14:0/17:0cycw7c)) (PW001251); phospholipid biosynthesis (CL(19:0cycv8c/14:0/14:0/19:0cycv8c)) (PW001253); phospholipid biosynthesis (CL(19:0cycv8c/14:0/17:0cycw7c/14:0)) (PW001262); phospholipid biosynthesis (CL(19:0cycv8c/14:0/17:0cycw7c/17:0cycw7c)) (PW001263); phospholipid biosynthesis (CL(19:0cycv8c/14:0/19:0cycv8c/14:0)) (PW001275); phospholipid biosynthesis (CL(19:0cycv8c/15:0cyclo/14:0/15:0cyclo)) (PW001276); phospholipid biosynthesis (CL(19:0cycv8c/15:0cyclo/14:0/19:0cycv8c)) (PW001291); phospholipid biosynthesis (CL(19:0cycv8c/15:0cyclo/15:0cyclo/14:0)) (PW001292); phospholipid biosynthesis (CL(19:0cycv8c/15:0cyclo/15:0cyclo/17:0cycw7c)) (PW001298); phospholipid biosynthesis (CL(19:0cycv8c/15:0cyclo/16:0/19:0cycv8c)) (PW001299); phospholipid biosynthesis (CL(19:0cycv8c/15:0cyclo/16:1(9Z)/19:0cycv8c)) (PW001300); phospholipid biosynthesis (CL(19:0cycv8c/15:0cyclo/17:0cycw7c/15:0cyclo)) (PW001301); phospholipid biosynthesis (CL(19:0cycv8c/15:0cyclo/17:0cycw7c/17:0cycw7c)) (PW001302); phospholipid biosynthesis (CL(19:0cycv8c/15:0cyclo/18:1(9Z)/19:0cycv8c)) (PW001304); phospholipid biosynthesis (CL(19:0cycv8c/15:0cyclo/19:0cycv8c/14:0)) (PW001309); phospholipid biosynthesis (CL(19:0cycv8c/15:0cyclo/19:0cycv8c/15:0cyclo)) (PW001310); phospholipid biosynthesis (CL(19:0cycv8c/15:0cyclo/19:0cycv8c/16:0)) (PW001316); phospholipid biosynthesis (CL(19:0cycv8c/15:0cyclo/19:0cycv8c/16:1(9Z))) (PW001317); phospholipid biosynthesis (CL(19:0cycv8c/15:0cyclo/19:0cycv8c/18:1(9Z))) (PW001318); phospholipid biosynthesis (CL(19:0cycv8c/15:0cyclo/19:0cycv8c/19:0cycv8c)) (PW001319); phospholipid biosynthesis (CL(19:0cycv8c/16:0/14:0/14:0)) (PW001320); phospholipid biosynthesis (CL(19:0cycv8c/16:0/14:0/16:0)) (PW001321); phospholipid biosynthesis (CL(19:0cycv8c/16:0/14:0/19:0cycv8c)) (PW001322); phospholipid biosynthesis (CL(19:0cycv8c/16:0/16:0/14:0)) (PW001323)

Protein: 1-acyl-sn-glycerol-3-phosphate acyltransferase (plsC, b3018, UniProt P26647); also called 1-AGP acyltransferase, 1-AGPAT, Lysophosphatidic acid acyltransferase, LPAAT, Phosphatidic acid synthase, PA synthase (part 1 of 3)